Organism: Mycolicibacterium vanbaalenii (strain DSM 7251 / JCM 13017 / BCRC 16820 / KCTC 9966 / NRRL B-24157 / PYR-1) (Mycobacterium vanbaalenii)

Sub-pathway: CoA from (R)-pantothenate
Step 1 of 5: Pantothenate kinase, gene coaA (Mvan_4658), UniProt A1TE33, EC 2.7.1.33
  (R)-pantothenate + ATP = (R)-4'-phosphopantothenate + ADP + H(+) [RHEA:16373]
  Location: Cytoplasm
  Evidence for the pathway: by sequence model
Step 1 of 5: Type III pantothenate kinase, gene coaX (Mvan_5362), UniProt A1TG33, EC 2.7.1.33
  (R)-pantothenate + ATP = (R)-4'-phosphopantothenate + ADP + H(+) [RHEA:16373]
  Cofactors: NH4(+), K(+)
  Location: Cytoplasm
  Evidence for the pathway: by sequence model
Step 4 of 5: Phosphopantetheine adenylyltransferase, gene coaD (Mvan_2167), UniProt A1T732, EC 2.7.7.3
  (R)-4'-phosphopantetheine + ATP + H(+) = 3'-dephospho-CoA + diphosphate [RHEA:19801]
  Cofactors: Mg(2+)
  Location: Cytoplasm
  Function: Reversibly transfers an adenylyl group from ATP to 4'-phosphopantetheine, yielding dephospho-CoA (dPCoA) and pyrophosphate.
  Evidence for the pathway: by sequence model

Pathway: coenzyme A biosynthesis (cofactor biosynthesis) in Mycolicibacterium vanbaalenii (strain DSM 7251 / JCM 13017 / BCRC 16820 / KCTC 9966 / NRRL B-24157 / PYR-1) (Mycobacterium vanbaalenii).
